PYCR2 (Homo sapiens): relations recorded in PhosphoSitePlus

PYCR2 has its phosphorylation controlled by CDK1 [PMID 16964243, 18234856, 18669648, 19276368, 19413330, 20068231 and 10 more].